DX 619
Rattus norvegicus, Comparative Toxicogenomics Database, MeSH C505440

DX 619 results in increased expression of mRNA:
- Dusp1, Fos, Mt1a (PMID 20688128)

DX 619 results in decreased expression of mRNA:
- Has2, Sstr1 (PMID 20688128)
